Organism: Escherichia coli str. K-12 substr. MG1655
Source: CollecTF

Repressed targets (5):
Operon b3479 to b3480
  - nikD (b3479), Ni(2(+)) ABC transporter ATP binding subunit NikD: site GTATGACGAATACTTAAAATCGTCATAC at NC_000913.3:3613602-3613629, Beta-gal reporter assay, DNAse footprinting, EMSA, Premethylation interference footprinting, Site directed mutagenesis, PMID 10787413
  - nikC (b3478), Ni(2(+)) ABC transporter membrane subunit NikC
  - nikB (b3477), Ni(2(+)) ABC transporter membrane subunit NikB
  - nikA (b3476), Ni(2(+)) ABC transporter periplasmic binding protein
  - nikE (b3480), Ni(2(+)) ABC transporter ATP binding subunit NikE

Regulon: NikR regulon
Regulator gene: P0A6Z6, DNA-binding transcriptional repressor NikR
